Equation: 2 glutathione + O2 = glutathione disulfide + H2O2
Participants:
- 2 x glutathione [glutathionate(1−)]: CHEBI:57925; formula C10H16N3O6S, charge -1; SMILES [NH3+][C@@H](CCC(=O)N[C@@H](CS)C(=O)NCC(=O)[O-])C(=O)[O-]
- O2 [dioxygen]: CHEBI:15379; formula O2, charge 0; SMILES O=O
- glutathione disulfide [glutathione disulfide(2−)]: CHEBI:58297; formula C20H30N6O12S2, charge -2; SMILES [NH3+][C@@H](CCC(=O)N[C@@H](CSSC[C@H](NC(=O)CC[C@H]([NH3+])C(=O)[O-])C(=O)NCC(=O)[O-])C(=O)NCC(=O)[O-])C(=O)[O-]
- H2O2 [hydrogen peroxide]: CHEBI:16240; formula H2O2, charge 0; SMILES OO
Reaction SMILES (left to right): [NH3+][C@@H](CCC(=O)N[C@@H](CS)C(=O)NCC(=O)[O-])C(=O)[O-].[NH3+][C@@H](CCC(=O)N[C@@H](CS)C(=O)NCC(=O)[O-])C(=O)[O-].O=O>>[NH3+][C@@H](CCC(=O)N[C@@H](CSSC[C@H](NC(=O)CC[C@H]([NH3+])C(=O)[O-])C(=O)NCC(=O)[O-])C(=O)NCC(=O)[O-])C(=O)[O-].[H]OO[H]
Status: approved, chemically balanced.
Specific form of: 2 R'C(R)SH + O2 = R'C(R)S-S(R)CR' + H2O2 (RHEA:17357)

Literature: PMID:29216817

Enzyme classification: EC 1.8.3.3, glutathione oxidase
Gene Ontology function: GO:0047950 glutathione oxidase activity
Cross-references: MetaCyc GLUTATHIONE-OXIDASE-RXN; KEGG R00120
Comment: Published in: "Purification and properties of a new enzyme, glutathione oxidase from Penicillium sp.K-6-5." Kusakabe, H., Kuninaka, A. and Yoshino, H. Agric. Biol. Chem. 46 (1982) 2057–2067.
Rhea entry RHEA:24112.
